A biochemical reaction

Equation:
Choline phosphate + H2O <=> Choline + Orthophosphate

Compounds:
  H2O (C00001, H2O)
  Orthophosphate (C00009, H3PO4)
  Choline (C00114, C5H14NO)
  Choline phosphate (C00588, C5H15NO4P)

Substrate-product pairs:
  Choline / Choline phosphate (RC00017)

Pathways:
  Glycerophospholipid metabolism (map00564)
  Metabolic pathways (map01100)

Name of this reaction: phosphocholine phosphohydrolase
KEGG reaction R06871

Enzymes:
  phosphoethanolamine/phosphocholine phosphatase (EC 3.1.3.75)

Orthologs:
  phosphoethanolamine/phosphocholine phosphatase (PHOSPHO1, K06124): human PHOSPHO1

Cross-references:
  RHEA: 10495
